MNXR161823: Phospholipid: diacylglycerol acyltransferase (18:1(9Z)/16:1(9Z)/18:1(9Z))

Reaction: 1-18:0-2-lysophosphatidylcholine + Triacylglycerol (18:1(9Z)/16:1(9Z)/18:1(9Z)) = Phosphatidylcholine(18:0/18:1(9Z)) + 1,2-Diacyl-sn-glycerol (1-(9Z)-octadecenoyl,2-(9Z)-hexadecenoyl, 18:1(9Z)/16:1(9Z))
Not balanced or not checked.
Compounds:
- 1-18:0-2-lysophosphatidylcholine (MNXM1091651; biggM:1agpc180)
- Triacylglycerol (18:1(9Z)/16:1(9Z)/18:1(9Z)) (MNXM1094217; biggM:tag1819Z1619Z1819Z)
- Phosphatidylcholine(18:0/18:1(9Z)) (MNXM1093751; biggM:pc1801819Z)
- 1,2-Diacyl-sn-glycerol (1-(9Z)-octadecenoyl,2-(9Z)-hexadecenoyl, 18:1(9Z)/16:1(9Z)) (MNXM147343; biggM:12dgr1819Z1619Z)

The same reaction in each source database:
- BiGG PLDAGAT_OLE_HDE_OLE_PC_4_c (Phospholipid: diacylglycerol acyltransferase (18:1(9Z)/16:1(9Z)/18:1(9Z))): 1-18:0-2-lysophosphatidylcholine + Triacylglycerol (18:1(9Z)/16:1(9Z)/18:1(9Z)) = 1,2-Diacyl-sn-glycerol (1-(9Z)-octadecenoyl,2-(9Z)-hexadecenoyl, 18:1(9Z)/16:1(9Z)) + Phosphatidylcholine(18:0/18:1(9Z))
